Automatic matches of the figure's words to Homo sapiens gene names (unchecked): HRAS, AKT2, AKT1, TEK, KRAS, AKT3, BIRC5, BAD, NRAS

Caption: An overview of the Ang signaling pathway.
Paper: Angiogenesis-Related Pathways in the Pathogenesis of Ovarian Cancer. Nikos G. Gavalas, et al. Int J Mol Sci. 2013 Aug;14(8):15885-15909. PMC3759892, F5
Pathway figure: Ang signaling pathway
